Type: synthetic organic

Targets:
1. interleukin 1 receptor associated kinase 1 [IRAK1] (inhibitor, inhibition; pIC50 6.5; human; PMID 16563752)
2. interleukin 1 receptor associated kinase 4 [IRAK4] (inhibitor, inhibition; pIC50 6.7; human; PMID 16563752)

Ligand: IRAK-1/4 inhibitor